Tropane alkaloid biosynthesis in Erythroxylum novogranatense (Peruvian coca) (Erythroxylum coca var. novogranatense)

Class: Alkaloid biosynthesis

Member: Spermidine copper dependent amine oxidase 1, gene AOC1, UniProt A0AAV8SWZ8, EC 1.4.3.-
  a primary methyl amine + O2 + H2O = an aldehyde + H2O2 + NH4(+) [RHEA:16153]
  Cofactors: Mn(2+), Cu cation, L-topaquinone residue
  Location: Peroxisome
  Function: Oxidoreductase involved in early steps of the biosynthesis of tropane (e.g. cocaine) alkaloids natural products, acting as toxic repellents against herbivorous predators and exhibiting antispasmodic, stimulant, anticholinergic and psychoactive effects in medical use (By similarity). Catalyzes the conversion of N-methylputrescine to 1-methylpyrrolinium, which subsequently undergoes a non-enzymatic Mannich-like condensation with 3-oxoglutarate to produce 4-(1-methylpyrrolidin-2-yl)-3-oxobutanoate, a precursor of various methylecgonone-derived alkaloids in Erythroxylaceae (By similarity).
  Evidence for the pathway: by similarity
Member: Spermidine copper dependent amine oxidase 2, gene AOC2, UniProt A0AAV8U3N8, EC 1.4.3.-
  a primary methyl amine + O2 + H2O = an aldehyde + H2O2 + NH4(+) [RHEA:16153]
  Cofactors: Mn(2+), Cu cation, L-topaquinone residue
  Location: Peroxisome
  Evidence for the pathway: by similarity
Member: Cocaine synthase, gene CS, UniProt A0AAV8T0T3, EC 2.3.1.334
  ecgonine methyl ester + benzoyl-CoA => cocaine + CoA [RHEA:81559] PMID:36376019
  ecgonine methyl ester + (E)-cinnamoyl-CoA => cinnamoylcocaine + CoA [RHEA:81563]
  Function: Acyltransferase involved in the biosynthesis of tropane (e.g. cocaine) alkaloids natural products, acting as toxic repellents against herbivorous predators and exhibiting antispasmodic, stimulant, anticholinergic and psychoactive effects in medical use (PubMed:36376019). Catalyzes the formation of cocaine from ecgonine methyl ester (methylecgonine) with benzoyl-CoA as acyl donor in Erythroxylaceae (PubMed:36376019). Also able to produce cinnamoylcocaine with cinnamoyl-CoA as acyl donor (By similarity).
  Evidence for the pathway: experimental (PMID:36376019)
Member: Ecgonone synthase, gene CYP81AN15, UniProt A0A9E8M4C5, EC 1.14.14.194
  (S)-4-(1-methylpyrrolidin-2-yl)-3-oxobutanoate + reduced [NADPH--hemoprotein reductase] + O2 => (+)-ecgonone + oxidized [NADPH--hemoprotein reductase] + 2 H2O + H(+) [RHEA:85255] PMID:36376019
  Cofactors: heme
  Location: Membrane; Single-pass membrane protein. Endoplasmic reticulum
  Evidence for the pathway: experimental (PMID:36376019)
Member: S-adenosyl-methionine 4-1-methyl-2-pyrrolidinyl-3-oxobutanic acid methyltransferase, gene MPOBMT, UniProt A0A9E8M4E3, EC 2.1.1.403
  (+)-ecgonone + S-adenosyl-L-methionine => ecgonone methyl ester + S-adenosyl-L-homocysteine [RHEA:85367] PMID:36376019, PMID:37068250
  Evidence for the pathway: experimental (PMID:36376019, PMID:37068250)
Member: Methylecgonone reductase, gene MecgoR, UniProt A0A9E8M491, EC 1.1.1.334
  ecgonone methyl ester + NADPH + H(+) => ecgonine methyl ester + NADP(+) [RHEA:34211] PMID:36376019
  Function: Oxidoreductase involved in the biosynthesis of tropane (e.g. cocaine) alkaloids natural products, acting as toxic repellents against herbivorous predators and exhibiting antispasmodic, stimulant, anticholinergic and psychoactive effects in medical use (PubMed:36376019). Catalyzes the formation of ecgonine methyl ester (methylecgonine) from ecgonone methyl ester (methylecgonone) in Erythroxylaceae; methylecgonine is a precursor of cocaine (PubMed:36376019).
  Evidence for the pathway: experimental (PMID:36376019)
Member: 3-oxoglutarate synthase 1, gene OGAS1, UniProt A0AAV8SXN4, EC 2.3.1.333
  2 malonyl-CoA + H2O => 3-oxoglutarate + CO2 + 2 CoA [RHEA:85355] PMID:36008484
  Function: Non-canonical type III polyketide synthase involved in the biosynthesis of tropane (e.g. cocaine) alkaloids natural products, acting as toxic repellents against herbivorous predators and exhibiting antispasmodic, stimulant, anticholinergic and psychoactive effects in medical use (PubMed:36008484). Catalyzes the formation of 3-oxoglutarate from malonyl-CoA, which subsequently undergoes a non-enzymatic Mannich-like condensation with 1-methylpyrrolinium to produce 4-(1-methylpyrrolidin-2-yl)-3-oxobutanoate, a precursor of various methylecgonone-derived alkaloids in Erythroxylaceae (PubMed:36008484).
  Evidence for the pathway: experimental (PMID:36008484)
Member: 3-oxoglutarate synthase 2, gene OGAS2, UniProt A0AAV8SIN5, EC 2.3.1.333
  2 malonyl-CoA + H2O => 3-oxoglutarate + CO2 + 2 CoA [RHEA:85355] PMID:36008484
  Function: Non-canonical type III polyketide synthase involved in the biosynthesis of tropane (e.g. cocaine) alkaloids natural products, acting as toxic repellents against herbivorous predators and exhibiting antispasmodic, stimulant, anticholinergic and psychoactive effects in medical use (PubMed:36008484). Catalyzes the formation of 3-oxoglutarate from malonyl-CoA, which subsequently undergoes a non-enzymatic Mannich-like condensation with 1-methylpyrrolinium to produce 4-(1-methylpyrrolidin-2-yl)-3-oxobutanoate, a precursor of various methylecgonone-derived alkaloids in Erythroxylaceae (PubMed:36008484).
  Evidence for the pathway: experimental (PMID:36008484)
